CCNI (Homo sapiens): relations recorded in Comparative Toxicogenomics Database
Gene-to-gene relations here were derived automatically, often by joining two papers through a shared chemical. They need not mean that one gene acts on the other.

CCNI has its expression controlled by INS [PMID 28628672]; NOG [PMID 27188386].
CCNI is affected by 17beta-estradiol [PMID 15598610, 21826169]; 3-isobutyl-1-methyl-7H-xanthine [PMID 28628672]; 4,4'-sulfonyldiphenol [PMID 28628672]; acrolein [PMID 32699268]; aflatoxin B1 [PMID 27153756]; alpha-pinene [PMID 32699268]; benzo[a]pyrene diol epoxide I [PMID 20018196, 20382639]; bisphenol A [PMID 21786754, 21826169, 25181051, 28628672, 29275510, 33243503 and 2 more]; bisphenol F [PMID 28628672]; chloropicrin [PMID 26352163]; cobalt dichloride [PMID 19320972, 19376846]; coumestrol [PMID 19167446]; cyclosporin A [PMID 20106945, 27989131]; dexamethasone [PMID 28628672]; dorsomorphin [PMID 27188386]; doxorubicin [PMID 29803840]; indometacin [PMID 28628672]; menadione [PMID 20044591]; ozone [PMID 32699268]; paracetamol [PMID 29067470]; sodium arsenite [PMID 34032870]; sunitinib [PMID 31533062]; valproic acid [PMID 23179753, 25979313, 26272509, 27188386, 29154799]; volatile organic compound [PMID 32699268]; vorinostat [PMID 27188386].